Relations of Homo sapiens GLYAT in Comparative Toxicogenomics Database, through Pathway Commons
This database curates links between chemicals and genes. Its gene-to-gene pairs are inferred by rule, often only because both genes are linked to the same chemical, so the cited papers may not show a direct effect.

GLYAT is affected by 17beta-estradiol [PMID 14699072, 17404688, 20106945, 32145629]; 2,3,7,8-tetrachlorodibenzodioxine [PMID 20106945, 21215274, 21724226, 26159488]; CGP 52608 [PMID 28238834]; Heliotrine [PMID 26100227]; O-methyleugenol [PMID 32234424]; Senkirkine [PMID 26100227]; aflatoxin B1 [PMID 19770486, 20106945, 22100608, 27153756]; asbestos [PMID 22076105]; benzo[a]pyrene [PMID 20106945, 27901495, 32234424]; cyclosporin A [PMID 20106945, 23830897, 27989131]; endosulfan [PMID 26159488]; paracetamol [PMID 26690555, 29067470]; perfluorononanoic acid [PMID 32588087]; progesterone [PMID 17404688]; pyrrolizidine alkaloid [PMID 26100227]; raloxifene hydrochloride [PMID 14699072]; senecionine [PMID 26100227]; silicon dioxide [PMID 25895662]; sodium arsenite [PMID 29301061]; tamoxifen [PMID 14699072]; testosterone [PMID 33359661].
GLYAT is in a complex with RORA.